Isopentenyl diphosphate biosynthesis via DXP pathway in Pseudomonas savastanoi pv. phaseolicola (strain 1448A / Race 6) (Pseudomonas syringae pv. phaseolicola (strain 1448A / Race 6))

Class: Isoprenoid biosynthesis

Sub-pathway: isopentenyl diphosphate from 1-deoxy-D-xylulose 5-phosphate
Step 1 of 6: 1-deoxy-D-xylulose 5-phosphate reductoisomerase, gene dxr (PSPPH_3834), UniProt Q48F65, EC 1.1.1.267
  1-deoxy-D-xylulose 5-phosphate + NADPH + H(+) => 2-C-methyl-D-erythritol 4-phosphate + NADP(+) [RHEA:13717]
  Cofactors: Mg(2+), Mn(2+)
  Function: Catalyzes the NADPH-dependent rearrangement and reduction of 1-deoxy-D-xylulose-5-phosphate (DXP) to 2-C-methyl-D-erythritol 4-phosphate (MEP).
  Evidence for the pathway: by sequence model
Step 2 of 6: 2-C-methyl-D-erythritol 4-phosphate cytidylyltransferase, gene ispD (PSPPH_3818), UniProt Q48F81, EC 2.7.7.60
  2-C-methyl-D-erythritol 4-phosphate + CTP + H(+) = 4-CDP-2-C-methyl-D-erythritol + diphosphate [RHEA:13429]
  Evidence for the pathway: by sequence model
Step 3 of 6: 4-diphosphocytidyl-2-C-methyl-D-erythritol kinase, gene ispE (PSPPH_0993), UniProt Q48MV8, EC 2.7.1.148
  4-CDP-2-C-methyl-D-erythritol + ATP = 4-CDP-2-C-methyl-D-erythritol 2-phosphate + ADP + H(+) [RHEA:18437]
  Evidence for the pathway: by sequence model
Step 4 of 6: 2-C-methyl-D-erythritol 2,4-cyclodiphosphate synthase, gene ispF (PSPPH_3814), UniProt Q48F85, EC 4.6.1.12
  4-CDP-2-C-methyl-D-erythritol 2-phosphate = 2-C-methyl-D-erythritol 2,4-cyclic diphosphate + CMP [RHEA:23864]
  Cofactors: a divalent metal cation
  Evidence for the pathway: by sequence model
Step 5 of 6: 4-hydroxy-3-methylbut-2-en-1-yl diphosphate synthase (flavodoxin), gene ispG (PSPPH_1320), UniProt Q48LZ4, EC 1.17.7.3
  (2E)-4-hydroxy-3-methylbut-2-enyl diphosphate + oxidized [flavodoxin] + H2O + 2 H(+) = 2-C-methyl-D-erythritol 2,4-cyclic diphosphate + reduced [flavodoxin] [RHEA:43604]
  Cofactors: [4Fe-4S] cluster
  Function: Converts 2C-methyl-D-erythritol 2,4-cyclodiphosphate (ME-2,4cPP) into 1-hydroxy-2-methyl-2-(E)-butenyl 4-diphosphate.
  Evidence for the pathway: by sequence model
Step 6 of 6: 4-hydroxy-3-methylbut-2-enyl diphosphate reductase, gene ispH (PSPPH_0724), UniProt Q48NK3, EC 1.17.7.4
  isopentenyl diphosphate + 2 oxidized [2Fe-2S]-[ferredoxin] + H2O = (2E)-4-hydroxy-3-methylbut-2-enyl diphosphate + 2 reduced [2Fe-2S]-[ferredoxin] + 2 H(+) [RHEA:24488]
  dimethylallyl diphosphate + 2 oxidized [2Fe-2S]-[ferredoxin] + H2O = (2E)-4-hydroxy-3-methylbut-2-enyl diphosphate + 2 reduced [2Fe-2S]-[ferredoxin] + 2 H(+) [RHEA:24825]
  Cofactors: [4Fe-4S] cluster
  Evidence for the pathway: by sequence model
